A compound

## Properties
* Formula: H4P2O7(HPO3)n

## Reactions
* this compound + n H2O <=> (n+1) Oligophosphate (R00001, EC 3.6.1.10)
* ATP + this compound <=> ADP + this compound (R02184, EC 2.7.4.1)
* this compound + D-Glucose <=> this compound + D-Glucose 6-phosphate (R02185, EC 2.7.1.63)
* Dolichyl diphosphate + this compound <=> Dolichyl phosphate + this compound (R02186, EC 2.7.4.20)
* this compound + beta-D-Glucose <=> this compound + beta-D-Glucose 6-phosphate (R02187, EC 2.7.1.63)
* 3-Phospho-D-glyceroyl phosphate + this compound <=> 3-Phospho-D-glycerate + this compound (R02188, EC 2.7.4.17)
* this compound + alpha-D-Glucose <=> this compound + alpha-D-Glucose 6-phosphate (R02189, EC 2.7.1.63)
* Polyphosphate(n) + H2O <=> Polyphosphate(n-1) + Orthophosphate (R03042, EC 3.6.1.11)
* ADP + this compound <=> AMP + this compound (R12633, EC 2.7.4.33)
* GTP + this compound <=> GDP + this compound (R12747, EC 2.7.4.34)

This compound is Polyphosphate.
KEGG compound C00404
Also called: (Phosphate)n; (Phosphate)n+1; (Phosphate)n-1; (Polyphosphate)n; (Polyphosphate)n-1

## Comment
* Generic compound in reaction hierarchy

## Cross-references
* PubChem: 3694
